MNXR206888: reaction in the MetaNetX namespace

Reaction: R group 1 Coenzyme A (MNXM1563864) + cholesterol (MNXM726122) = cholesterol ester (MNXM1564119) + CoA (MNXM727276)
Not balanced or not checked.
Compounds:
- R group 1 Coenzyme A (MNXM1563864; vmhM:R1coa_hs), C22H31N7O17P3S*, charge -4, SMILES [*]C(=O)SCCNC(=O)CCNC(=O)[C@H](O)C(C)(C)COP(=O)([O-])OP(=O)([O-])OC[C@H]1O[C@@H](N2C=NC3=C(N)N=CN=C32)[C@H](O)[C@@H]1OP(=O)([O-])[O-]
- cholesterol (MNXM726122; chebi:16113), C27H46O, charge 0, SMILES CC(C)CCC[C@@H](C)[C@H]1CC[C@H]2[C@@H]3CC=C4C[C@@H](O)CC[C@]4(C)[C@H]3CC[C@]12C
- cholesterol ester (MNXM1564119; vmhM:xolest_hs), C28H45O2*, charge 0, SMILES [*]C(=O)O[C@H]1CC[C@@]2(C)C(=CC[C@H]3[C@@H]4CC[C@H]([C@H](C)CCCC(C)C)[C@@]4(C)CC[C@@H]32)C1
- CoA (MNXM727276; chebi:57287), C21H32N7O16P3S, charge -4, SMILES CC(C)(COP(=O)([O-])OP(=O)([O-])OC[C@H]1O[C@@H](N2C=NC3=C2N=CN=C3N)[C@H](O)[C@@H]1OP(=O)([O-])[O-])[C@@H](O)C(=O)NCCC(=O)NCCS

The same reaction in each source database:
- VMH SOAT11: R group 1 Coenzyme A + cholesterol => Coenzyme A + cholesterol ester
- VMH SOAT11r: cholesterol + R group 1 Coenzyme A => Coenzyme A + cholesterol ester
